MNXR121381: reaction in the MetaNetX namespace

Reaction: UDP-6-deoxy-5,6-ene-N-acetyl-D-glucosamine (MNXM1100910) + H2O (WATER) = UDP-N-acetyl-alpha-D-glucosamine (MNXM1104529)
Mass and charge balanced.
Compounds:
- UDP-6-deoxy-5,6-ene-N-acetyl-D-glucosamine (MNXM1100910; metacycM:CPD-19360), C17H23N3O16P2, charge -2, SMILES C=C1O[C@H](OP(=O)([O-])OP(=O)([O-])OC[C@H]2O[C@@H](N3C=CC(=O)NC3=O)[C@H](O)[C@@H]2O)[C@H](NC(C)=O)[C@@H](O)[C@@H]1O
- H2O (WATER; mnx:WATER), H2O, charge 0, SMILES [H]O[H]
- UDP-N-acetyl-alpha-D-glucosamine (MNXM1104529; chebi:57705), C17H25N3O17P2, charge -2, SMILES CC(=O)N[C@H]1[C@@H](OP(=O)([O-])OP(=O)([O-])OC[C@H]2O[C@@H](N3C=CC(=O)NC3=O)[C@H](O)[C@@H]2O)O[C@H](CO)[C@@H](O)[C@@H]1O
EC numbers: 4.2.1.M11

The same reaction in each source database:
- MetaCyc RXN-18068: UDP-N-acetyl-alpha-D-glucosamine => UDP-6-deoxy-5,6-ene-N-acetyl-D-glucosamine + H2O
- ModelSEED rxn40811: UDP-N-acetylglucosamine = H2O + UDP-6-deoxy-5,6-ene-GlcNAc
